Reaction: 5beta-cholestane-3alpha,7alpha,12alpha-triol (MNXM730486) [side 1] = 5beta-cholestane-3alpha,7alpha,12alpha-triol (MNXM730486) [side 2]
Mass and charge balanced. Transport between compartments.
Compounds:
- 5beta-cholestane-3alpha,7alpha,12alpha-triol (MNXM730486; chebi:16496), C27H48O3, charge 0, SMILES CC(C)CCC[C@@H](C)[C@H]1CC[C@H]2[C@@H]3[C@H](O)C[C@@H]4C[C@H](O)CC[C@]4(C)[C@H]3C[C@H](O)[C@]12C

The same reaction in each source database:
- BiGG: 3alpha,7alpha,12alpha-Trihydroxy-5beta-cholestane [mitochondrion] = 3alpha,7alpha,12alpha-Trihydroxy-5beta-cholestane [cytosol]
- BiGG: 3alpha,7alpha,12alpha-Trihydroxy-5beta-cholestane [endoplasmic reticulum] = 3alpha,7alpha,12alpha-Trihydroxy-5beta-cholestane [cytosol]
- VMH: 5beta-cholestane-3alpha,7alpha,12alpha-triol [cytosol] => 5beta-cholestane-3alpha,7alpha,12alpha-triol [mitochondrion]
- VMH: 5beta-cholestane-3alpha,7alpha,12alpha-triol [cytosol] => 5beta-cholestane-3alpha,7alpha,12alpha-triol [endoplasmic reticulum]

Names: Lipid, flip-flop intracellular transport

Source identifiers: BiGG XOLTRIOLtm, BiGG XOLTRIOLtr, VMH XOLTRIOLtm, VMH XOLTRIOLtr
MetaNetX MNXR105242
